Protoheme biosynthesis in Salmonella typhi

Class: Porphyrin-containing compound metabolism

Sub-pathway: protoheme from protoporphyrin-IX
Step 1 of 1: Ferrochelatase, gene hemH (STY0533), UniProt Q8Z8T2, EC 4.98.1.1
  heme b + 2 H(+) = protoporphyrin IX + Fe(2+) [RHEA:22584]
  Location: Cytoplasm
  Function: Catalyzes the ferrous insertion into protoporphyrin IX.
  Evidence for the pathway: by sequence model
